Miloxacin (INN)
KEGG drug D02303

Properties
  Formula: C12H9NO6
  Exact mass: 263.0430
  Mol weight: 263.20

Efficacy
  Antibacterial (veterinary)

Targets
  DNA gyrase

Class
  Antibacterial
  DG01550  Quinolone

Classification
  Drug groups > Antibacterial > DG01550  Quinolone
  Antimicrobials > Antibacterials > Nucleic acid synthesis inhibitor > Other quinolone
  Antimicrobials abbreviations > Antibacterials > Nucleic acid synthesis inhibitor > Other quinolone

Comment
  Quinolones

Cross-references
  CAS: 37065-29-5
  PubChem: 7849362
  LigandBox: D02303
  NIKKAJI: J19.948F
